2-phenylethyl cyanide (cpd32846) in ModelSEED biochemistry

formula C9H9N, charge 0, mass 131.177; SMILES N#CCCc1ccccc1; InChIKey ACRWYXSKEHUQDB-UHFFFAOYSA-N

Synonyms: (2-cyanoethyl)benzene; 1-phenyl-2-cyanoethane; 3-phenylpropanenitrile; 3-phenylpropanonitril; 3-phenylpropionitrile; 3-phenylpropiononitrile; benzenepropanenitrile; benzenepropionitrile

MetaCyc CPD-14673; ChEBI 85426

Formed in:
- 2-(2-phenylethyl)-thiohydroximate-O-sulfate => Sulfate + S + 2-phenylethyl cyanide (rxn41023, EC 4.99.1.M4)
Consumed in:
- 2 H2O + 2-phenylethyl cyanide => NH3 + Phenylpropanoate (rxn48084)